MetaCyc pathway class: CMP-sugar Biosynthesis

ModelSEED biochemistry holds 54 reactions in this class.

Broader classes: Sugar Nucleotide Biosynthesis; Sugar Biosynthesis; Carbohydrate Biosynthesis

Narrower classes: CMP-3-deoxy-D-manno-octulosonate Biosynthesis; CMP-legionaminate biosynthesis; CMP-N-acetylneuraminate Biosynthesis

Pathways whose reactions all fall in this class (12):
- CMP-2-keto-3-deoxy-D-glycero-D-galacto-nononate biosynthesis (6 reactions)
- CMP-3-deoxy-D-manno-octulosonate biosynthesis (7 reactions)
- CMP-8-amino-3,8-dideoxy-D-manno-octulosonate biosynthesis (8 reactions)
- CMP-diacetamido-8-epilegionaminic acid biosynthesis (7 reactions)
- CMP-legionaminate biosynthesis I (11 reactions)
- CMP-legionaminate biosynthesis II (3 reactions)
- CMP-N-acetyl-7-O-acetylneuraminate biosynthesis (4 reactions)
- CMP-N-acetylneuraminate biosynthesis I (eukaryotes) (7 reactions)
- CMP-N-acetylneuraminate biosynthesis II (bacteria) (5 reactions)
- CMP-N-glycoloylneuraminate biosynthesis (1 reactions)
- CMP-pseudaminate biosynthesis (6 reactions)
- superpathway of CMP-sialic acids biosynthesis (20 reactions)